Organism: Staphylococcus aureus (strain MW2)

Sub-pathway: L-tryptophan from chorismate
Step 2 of 5: Anthranilate phosphoribosyltransferase, gene trpD (MW1256), UniProt P66998, EC 2.4.2.18
  N-(5-phospho-beta-D-ribosyl)anthranilate + diphosphate = 5-phospho-alpha-D-ribose 1-diphosphate + anthranilate [RHEA:11768]
  Cofactors: Mg(2+)
  Function: Catalyzes the transfer of the phosphoribosyl group of 5-phosphorylribose-1-pyrophosphate (PRPP) to anthranilate to yield N-(5'-phosphoribosyl)-anthranilate (PRA).
  Evidence for the pathway: by sequence model
Step 3 of 5: N-(5'-phosphoribosyl)anthranilate isomerase, gene trpF (MW1258), UniProt P67007, EC 5.3.1.24
  N-(5-phospho-beta-D-ribosyl)anthranilate = 1-(2-carboxyphenylamino)-1-deoxy-D-ribulose 5-phosphate [RHEA:21540]
  Evidence for the pathway: by sequence model
Step 4 of 5: Indole-3-glycerol phosphate synthase, gene trpC (MW1257), UniProt Q8NWU3, EC 4.1.1.48
  1-(2-carboxyphenylamino)-1-deoxy-D-ribulose 5-phosphate + H(+) = (1S,2R)-1-C-(indol-3-yl)glycerol 3-phosphate + CO2 + H2O [RHEA:23476]
  Evidence for the pathway: by sequence model
Step 5 of 5: Tryptophan synthase alpha chain, gene trpA (MW1260), UniProt Q8NWU1, EC 4.2.1.20
  (1S,2R)-1-C-(indol-3-yl)glycerol 3-phosphate + L-serine = D-glyceraldehyde 3-phosphate + L-tryptophan + H2O [RHEA:10532]
  Function: The alpha subunit is responsible for the aldol cleavage of indoleglycerol phosphate to indole and glyceraldehyde 3-phosphate.
  Evidence for the pathway: by sequence model
Step 5 of 5: Tryptophan synthase beta chain, gene trpB (MW1259), UniProt Q8NWU2, EC 4.2.1.20
  (1S,2R)-1-C-(indol-3-yl)glycerol 3-phosphate + L-serine = D-glyceraldehyde 3-phosphate + L-tryptophan + H2O [RHEA:10532]
  Cofactors: pyridoxal 5'-phosphate
  Function: The beta subunit is responsible for the synthesis of L-tryptophan from indole and L-serine.
  Evidence for the pathway: by sequence model

Pathway: L-tryptophan biosynthesis (amino-acid biosynthesis) in Staphylococcus aureus (strain MW2).
